Organism: Chlorobium chlorochromatii (strain CaD3)

Member: Light-independent protochlorophyllide reductase subunit B, gene bchB (Cag_1814), UniProt Q3APL0, EC 1.3.7.7
  chlorophyllide a + oxidized 2[4Fe-4S]-[ferredoxin] + 2 ADP + 2 phosphate = protochlorophyllide a + reduced 2[4Fe-4S]-[ferredoxin] + 2 ATP + 2 H2O [RHEA:28202]
  Cofactors: [4Fe-4S] cluster
  Function: Component of the dark-operative protochlorophyllide reductase (DPOR) that uses Mg-ATP and reduced ferredoxin to reduce ring D of protochlorophyllide (Pchlide) to form chlorophyllide a (Chlide). This reaction is light-independent. The NB-protein (BchN-BchB) is the catalytic component of the complex.
  Evidence for the pathway: by sequence model
Member: Light-independent protochlorophyllide reductase iron-sulfur ATP-binding protein, gene bchL (Cag_1813), UniProt Q3APL1, EC 1.3.7.7
  chlorophyllide a + oxidized 2[4Fe-4S]-[ferredoxin] + 2 ADP + 2 phosphate = protochlorophyllide a + reduced 2[4Fe-4S]-[ferredoxin] + 2 ATP + 2 H2O [RHEA:28202]
  Cofactors: [4Fe-4S] cluster
  Evidence for the pathway: by sequence model
Member: Light-independent protochlorophyllide reductase subunit N, gene bchN (Cag_1815), UniProt Q3APK9, EC 1.3.7.7
  chlorophyllide a + oxidized 2[4Fe-4S]-[ferredoxin] + 2 ADP + 2 phosphate = protochlorophyllide a + reduced 2[4Fe-4S]-[ferredoxin] + 2 ATP + 2 H2O [RHEA:28202]
  Cofactors: [4Fe-4S] cluster
  Function: Component of the dark-operative protochlorophyllide reductase (DPOR) that uses Mg-ATP and reduced ferredoxin to reduce ring D of protochlorophyllide (Pchlide) to form chlorophyllide a (Chlide). This reaction is light-independent. The NB-protein (BchN-BchB) is the catalytic component of the complex.
  Evidence for the pathway: by sequence model

Pathway: bacteriochlorophyll biosynthesis (light-independent) (porphyrin-containing compound metabolism) in Chlorobium chlorochromatii (strain CaD3).
